Type: protein
Organism: Homo sapiens

Targets:
[this protein] up-regulates MAPK8IP1 (indirect). PMID 18486448
[this protein] down-regulates AKT (protein family) (indirect). PMID 10942391
[this protein] down-regulates AKT1 (indirect). PMID 10942391
[this protein] down-regulates CBLC by binding. PMID 15668240
[this protein] down-regulates PIP3 (small molecule) by chemical modification. PMID 9111325

Regulator: INPPL1
Identifier: O15357
Protein name: Phosphatidylinositol 3,4,5-trisphosphate 5-phosphatase 2